Organism: Homo sapiens

## Subunits
A-kinase anchor protein 1, mitochondrial (AKAP1, UniProt Q92667). Binds to type I and II regulatory subunits of protein kinase A and anchors them to the cytoplasmic face of the mitochondrial outer membrane.
C-Myc-binding protein (MYCBP, UniProt Q99417). May control the transcriptional activity of MYC. Stimulates the activation of E box-dependent transcription by MYC.
cAMP-dependent protein kinase type II-beta regulatory subunit (PRKAR2B, UniProt P31323). Type II regulatory chains mediate membrane association by binding to anchoring proteins, including the MAP2 kinase

Enzyme or complex: AMY-1-S-AKAP84-RII-beta complex